General overview of the autophagic pathway and its regulators
Autophagy and Its Role in Protein Secretion: Implications for Cancer Therapy. Israel Cotzomi-Ortega, et al. Mediators Inflamm. 2018;2018:4231591. PMC6304875, F1

A general overview of the autophagic pathway and its regulators. In mammals, the ULK1/2 kinase complex regulates autophagosome initiation. ULK1/2 is regulated by nutrient sensing or stress signaling by mTOR complex 1, which inhibits autophagy in the presence of amino acids or insulin/PI3K/AKT signaling. ULK1/2 is also regulated by AMPK, which is activated by high AMP/low ATP levels. Activated ULK1/2 then phosphorylates and activates components of the class III PI3K nucleation complex responsible for the formation of PI3P and for the recruitment of PI3P-binding proteins. Vesicle elongation is mediated by two ubiquitin-like protein conjugation systems: ATG5-ATG12 and LC3-PE. Once the autophagosome is formed, it fuses with the lysosomes and their contents are degraded. The figure shows pharmacological regulators of autophagy mentioned in the text (ATG: autophagy related; mTOR: mechanistic target of rapamycin; PI3K: phosphatidylinositol 3-kinase; PE: phosphatidylethanolamine; PI3P: phosphatidylinositol 3-phosphate; AMPK: AMP-activated protein kinase; 3MA: 3-methyl adenine).

Candidate Homo sapiens genes, from OCR of the figure and alias matching: ATG4B, ULK1, ULK2, MTOR
